Pathway figure: Relationship between cancer risk and cystic fibrosis: the role of CFTR in cell growth and cancer development
Paper: The relationship between cancer risk and cystic fibrosis: the role of CFTR in cell growth and cancer development. Radek Indra, et al. RSC Med Chem. 2025 May 27;NA(NA). PMC12107394, F3
Candidate Homo sapiens genes, from OCR of the figure and alias matching: RELA, SYT1, GORASP1, WNK1, CD40, ARHGEF7, ASCC1, H3P40, CFTR, TRADD

Caption: The impact of CFTR on NF-κB is manifesting in two distinct ways. Firstly, CFTR interacts with β-catenin in small intestine or esophagus, stabilising it and thereby inhibiting the NF-κB pathway. In the absence or damage of CFTR protein, there is degradation of β-catenin and translocation of NF-κB into the nucleus (A). Secondly, the cftr protein interacts with TRADD, resulting in its subsequent degradation. Absent this interaction, TRADD activates the NF-κB pathway (B)
